EC 4.4.1.5: lactoylglutathione lyase (BRENDA) (part 9 of 9)
Reaction: (R)-S-lactoylglutathione = glutathione + 2-oxopropanal

Protein in Aeluropus lagopoides: studied in [Sobhanian 2010]
Substrates and products in Aeluropus lagopoides: methylglyoxal + glutathione -> (R)-S-lactoylglutathione [Sobhanian 2010]
Cofactors in Aeluropus lagopoides: glutathione [Sobhanian 2010]
Expression in Aeluropus lagopoides: up-regulated (the activity of glyoxalase I increases with increasing NaCl concentration, activity of glyoxalase I is significantly increased 1.2, 1.3, and 1.6fold more than control plants for 450, 600, and 750 mM NaCl treatment, respectively) [Sobhanian 2010]
Source tissue in Aeluropus lagopoides: shoot [Sobhanian 2010]
Molecular weight in Aeluropus lagopoides: 33000 Da (SDS-PAGE) [Sobhanian 2010]
pI in Aeluropus lagopoides: 5.3 (isoelectric focusing) [Sobhanian 2010]
Names used in Aeluropus lagopoides: Glo1 [Sobhanian 2010]; GLXI [Sobhanian 2010]; glyoxalase I [Sobhanian 2010]

Protein in Pseudomonas fluorescens / Pseudomonas syringae: studied in [Honek 2014]
Natural substrates and products in Pseudomonas fluorescens / Pseudomonas syringae: glutathione + methylglyoxal -> (R)-S-lactoylglutathione [Honek 2014]
Substrates and products in Pseudomonas fluorescens / Pseudomonas syringae: glutathione + methylglyoxal -> (R)-S-lactoylglutathione (the reverse reaction from the hemithioacetate intermediate proceeds non-enzymatically) [Honek 2014]
Metals and ions in Pseudomonas fluorescens / Pseudomonas syringae: Zn2+ (activates, Zn2+ -activation class) [Honek 2014]
Names used in Pseudomonas fluorescens / Pseudomonas syringae: Glo1 [Honek 2014]; GloA [Honek 2014]; GLXI [Honek 2014]; glyoxalase I [Honek 2014]; S-D-lactoylglutathione methylglyoxal lyase (isomerizing) [Honek 2014]

Protein in Cyprinus carpio: immature specimen [Elia 2008]
Natural substrates and products in Cyprinus carpio: disinfected water from two drinking water production plants at the river Po in North Italy markedly perturb the crap liver detoxfifying system, in terms of both induction and inhibition of enzyme activities and glutathione content [Elia 2008]
Substrates and products in Cyprinus carpio: methylglyoxal + glutathione -> S-((R)-lactoyl)glutathione (the hemiacetal of methylglyoxal + glutathione is used as substrate, pH 6.8, 20°C; product: the product formation is measured by monitoring the increase of absorbance at 240 nm) [Elia 2008]
Inhibitors (-) in Cyprinus carpio: ClO2 (study of the influence of chlorine dicloride during the disinfection process in 2 drinking water production plants at the river Po in North Italy. Measuring of the glyoxalase activity at two experimental times, 3 and 6 days. Plant 1-treated carp shows an increased glyoxalase I activity of about 140%, indicating an induced defense ability. Whereas the plant 2-treated specimens show the depletion of enzyme activity of 50%, indicating a compromised capacity to detoxify the peroxidative products formed during the oxidative process due to the inhibited glyoxalase activity) [Elia 2008]
Source tissue in Cyprinus carpio: liver (disinfected water from two drinking water production plants at the river Po in North Italy markedly perturb the crap liver detoxfifying system, in terms of both induction and inhibition of enzyme activities and glutathione content) [Elia 2008]
pH optimum in Cyprinus carpio: 6.8 (assay at) [Elia 2008]
Temperature optimum in Cyprinus carpio: 20 °C (assay at) [Elia 2008]
Names used in Cyprinus carpio: glyoxalase I [Elia 2008]

Protein in Leishmania sp.: studied in [Sukdeo 2008]
Natural substrates and products in Leishmania sp.: glutathionylspermidine + methylglyoxal -> ? [Sukdeo 2008]; methylglyoxal + glutathione <=> (R)-S-lactoylglutathione (first step in the glyoxalase system, detoxification of methylglyoxal) [Sukdeo 2008]; the glyoxalase system is an ubiquitous pathway for the detoxification of highly reactive ketoaldehydes [Sukdeo 2008]; the Leishmania sp. glxI preferentially utilizes the hemithioacetal formed between methylglyoxal and trypanothione as the substrate [Sukdeo 2008]
Localisation in Leishmania sp.: cytosol [Sukdeo 2008]
Names used in Leishmania sp.: GLXI [Sukdeo 2008]; glyoxalase I [Sukdeo 2008]

Protein in Caenorhabditis elegans: studied in [Morcos 2008]
Substrates and products in Caenorhabditis elegans: the glyxalase-1 homologue CeGly is subcloned into a Green Fluorescent Protein (GFP) vector under control of its native promotor. Enzymatic activity of CeGly in cultures of age-synchronized 1-day-old transgenic Caenorhabditis elegans overexpressing CeGly is ca. 200fold higher than in the wild-type strain. Increased enzymatic activity in transgenic animals results in a significant reduction of both methylglyoxal and methylglyoxal-derived arginine- and lysine-derived adducts. Increased glyxalase-1 activity significantly prolongs lifespan. Mean lifespan increases in transgenic animals from 13.3 days to 17.2 days and maximum lifespan from 28 days to 37 days [Morcos 2008]
Inhibitors (-) in Caenorhabditis elegans: H2O2 (2 mM, 2 h, significantly reduces enzyme activity from 0.2 U/single Caenorhabditis elegans (without addition of H2O2) to 0.065 U/single Caenorhabditis elegans) [Morcos 2008]; methylglyoxal (200 mM, 8 h, significantly reduces enzyme activity from 0.2 U/single Caenorhabditis elegans (without addition of methylglyoxal) to 0.12 U/single Caenorhabditis elegans) [Morcos 2008]
Specific activity in Caenorhabditis elegans: enzyme activity decreases significantly from 0.2 U/single Caenorhabditis elegans at day 1 to 0.02 U/single Caenorhabditis elegans at day 12. In contrast mRNA expression of the homologue, CeGly did not decrease at day 12 but slightly increase, suggesting that post-transciptional modification of glyoxalase-1 protein, rather than decrease transcription, accounted for the age-related decrease in enzyme activity. The glyoxalase-1 homologue CeGly is subcloned into a Green Fluorescent Protein (GFP) vector under control of its native promotor. Enzymatic activity of CeGly in cultures of age-synchronized 1-day-old transgenic Caenorhabditis elegans overexpressing CeGly is ca. 200fold higher than in the wild-type strain. Increased enzymatic activity in transgenic animals results in a significant reduction of both methylglyoxal and methylglyoxal-derived arginine- and lysine-derived adducts. Increased glyxalase-1 activity significantly prolongs lifespan. Mean lifespan increases in transgenic animals from 13.3 days to 17.2 days and maximum lifespan from 28 days to 37 days [Morcos 2008]
Cloning in Caenorhabditis elegans: the glyoxalase-1 homologue CeGly is subcloned into a Green Fluorescent Protein (GFP) vector under control of its native promotor. Enzymatic activity of CeGly in cultures of age-synchronized 1-day-old transgenic Caenorhabditis elegans overexpressing CeGly is ca. 200fold higher than in the wild-type strain. Increased enzymatic activity in transgenic animals results in a significant reduction of both methylglyoxal and methylglyoxal-derived arginine- and lysine-derived adducts. Increased glyoxalase-1 activity significantly prolongs lifespan. Mean lifespan increases in transgenic animals from 13.3 days to 17.2 days and maximum lifespan from 28 days to 37 days [Morcos 2008]
Names used in Caenorhabditis elegans: glyoxalase-1 [Morcos 2008]

Protein in Starmerella magnoliae: GLO1 (D6QLX5) [Park 2011]
Expression in Starmerella magnoliae: up-regulated (expression of GLO1 is induced by stress inducers such as methylglyoxal, H2O2, KCl, and NaCl) [Park 2011]
Post-translational modification in Starmerella magnoliae: glycoprotein (sequence contains two potential N-glycosylation sites) [Park 2011]
Variants in Starmerella magnoliae: gene GLO1 complements the glo1 mutation of Saccharomyces cerevisiae [Park 2011]
Subunits in Starmerella magnoliae: x * 35500, calculated [Park 2011]
Molecular weight in Starmerella magnoliae: 35500 Da (x * 35500, calculated) [Park 2011]
pI in Starmerella magnoliae: 6 (calculated) [Park 2011]

Protein in Mammalia: studied in [Arai 2014]
Substrates and products in Mammalia: glutathione + methylglyoxal -> (R)-S-lactoylglutathione (glyoxalase I catalyses the isomerization of the hemithioacetal formed non-enzymatically from methylglyoxal and glutathione to S-D-lactoylglutathione) [Arai 2014]; spectrophotometric measurement of enzyme activity in tissue and cell culture, modified for use with a UV-transparent microplate for higher sample throughput, method, overview [Arai 2014]
Localisation in Mammalia: cytosol [Arai 2014]
pH optimum in Mammalia: 6.6 (assay at) [Arai 2014]
Temperature optimum in Mammalia: 37 °C (assay at) [Arai 2014]
Names used in Mammalia: glyoxalase I [Arai 2014]

Protein in Solanum lycopersicum: studied in [Espartero 1995, Yadav 2008]
Natural substrates and products in Solanum lycopersicum: may serve to detoxify methylglyoxal produced from triosephosphates. Increased expression of glyoxalase I may be linked to a higher demand for ATP generation and to enhanced glycolysis in salt-stressed plants [Espartero 1995]
Source tissue in Solanum lycopersicum: present in all types of cells and tissues [Yadav 2008]; phloem (preferentially accumulated in phloem and sieve cells) [Yadav 2008]; sieve cell (preferentially accumulated in phloem and sieve cells) [Yadav 2008]
Cloning in Solanum lycopersicum: expression in yeast [Espartero 1995]

Protein in Procambarus clarkii: crayfish, adult, female and male [Doerr 2008]
Natural substrates and products in Procambarus clarkii: glyoxalase I activity is involved in the detoxification of toxic metabolites produced during lipid peroxidation [Doerr 2008]
Substrates and products in Procambarus clarkii: methylglyoxal + glutathione -> S-((R)-lactoyl)glutathione (the hemiacetal of methylglyoxal + glutathione is used as substrate, 25°C; product: the formation is measured by monitoring the increase of absorbance at 240 nm) [Doerr 2008]
Activators (+) in Procambarus clarkii: 1.21 mg/kg crayfish, selenium-enriched diet, female crayfish, results in a tendency to an increased enzyme activity [Doerr 2008]
Inhibitors (-) in Procambarus clarkii: 1.21 mg/kg crayfish, selenium-enriched diet, male crayfish, shows a lowered enzyme activity, 85% inhibited at day 30, 45% inhibited at day 50. A depletion of enzyme activity indicates a compromised detixificant ability against peroxidative metabolites. Since selenium affects only treated males, it seems that males are more susceptible than females [Doerr 2008]
Temperature optimum in Procambarus clarkii: 25 °C (assay at) [Doerr 2008]

Protein in Lactococcus lactis: yaiA (Q9CJC0) (IL1404) [Magnani 2008]
Metals and ions in Lactococcus lactis: CuSO4 (0.2 mM, extracellular, 30fold upregulated protein spot in the 2D-electrophoresis, identified as glyoxalase I, the expression is regulated by the operon yahCD-yaiAB) [Magnani 2008]
Molecular weight in Lactococcus lactis: 43310 Da (calculated from sequence, 30fold upregulated protein spot in the 2D-electrophoresis, identified as glyoxalase I, the expression is regulated by the operon yahCD-yaiAB) [Magnani 2008]
pI in Lactococcus lactis: 4.8 (calculated from sequence, 30fold upregulated protein spot in the 2D-electrophoresis, identified as glyoxalase I, the expression is regulated by the operon yahCD-yaiAB) [Magnani 2008]
Names used in Lactococcus lactis: glyoxalase I [Magnani 2008]; YaiA [Magnani 2008]

Protein in Rhodospirillum rubrum: studied in [vander Jagt 1989]
Reaction and mechanism in Rhodospirillum rubrum: (R)-S-lactoylglutathione = glutathione + 2-oxopropanal (mechanism) [vander Jagt 1989]
Substrates and products in Rhodospirillum rubrum: activity with glutathione analogs [vander Jagt 1989]
Metals and ions in Rhodospirillum rubrum: Zn2+ (metalloenzyme with one Zn2+ per subunit) [vander Jagt 1989]
Molecular weight in Rhodospirillum rubrum: 31000 Da [vander Jagt 1989]

Protein in Chlamydomonas reinhardtii 5177D mt-: 5177D mt- [Hwang 1996]
Substrates and products in Chlamydomonas reinhardtii 5177D mt-: glutathione + 4,5-dioxovalerate -> ? [Hwang 1996]; glutathione + glyoxal -> S-glycolylglutathione [Hwang 1996]; glutathione + methylglyoxal -> S-lactoylglutathione (most active with methylglyoxal) [Hwang 1996]; glutathione + phenylglyoxal -> S-mandeloylglutathione (no activity detectable) [Hwang 1996]

Protein in Arachis hypogaea: studied in [Jain 2002]
Natural substrates and products in Arachis hypogaea: glutathione-methylglyoxal hemithioacetal -> (R)-S-lactoylglutathione (glutathione-methylglyoxal hemithioacetal is formed non-enzymatically from methylglyoxal and glutathione) [Jain 2002]
Inhibitors (-) in Arachis hypogaea: methylglyoxal (5 mM, 50% inhibition of activity in cell lines) [Jain 2002]
Specific activity in Arachis hypogaea: proliferating callus cltures show a 3.3fold increase in glyoxalase I activity during the logarithmic growth phase, activity is also induced during salt stress [Jain 2002]
Names used in Arachis hypogaea: glyoxylase I [Jain 2002]

Protein in Escherichia coli MG1655/pGL10: gloA (P0AC81) (MG1655/pGL10) [Clugston 1998]
Natural substrates and products in Escherichia coli MG1655/pGL10: the enzyme is a part of the glyoxalase system that is composed of EC 4.4.1.5 and EC 3.1.2.6. The glyoxalase system converts toxic alpha-keto aldehydes into their corresponding nontoxic 2-hydroxycarboxylic acids [Clugston 1998]
Substrates and products in Escherichia coli MG1655/pGL10: glutathione + methylglyoxal -> S-lactoylglutathione (the substrat is the hemithioacetal of methylglyoxal and glutathione) [Clugston 1998]; glutathione-methylglyoxal hemithioacetal -> (R)-S-lactoylglutathione [Clugston 1998]

Protein in Parastagonospora nodorum: Glo1 (Q696X2) [Solomon 2004]
Substrates and products in Parastagonospora nodorum: (R)-S-lactoylglutathione -> glutathione + methylglyoxal [Solomon 2004]
Specific activity in Parastagonospora nodorum: 23 U/mg protein wild type, 19 U/mg protein ectopic control mutant Gox1-2 [Solomon 2004]
Cloning in Parastagonospora nodorum: expression in Escherichia coli XL1 Blue [Solomon 2004]

Protein in Saccharomyces cerevisiae DKD-5D-H: DKD-5D-H [Murata 1986]
Natural substrates and products in Saccharomyces cerevisiae DKD-5D-H: glutathione + methylglyoxal -> ? (detoxification of methylglyoxal) [Murata 1986]
Substrates and products in Saccharomyces cerevisiae DKD-5D-H: glutathione + methylglyoxal -> S-lactoylglutathione [Murata 1986]

Protein in Brassica oleracea: studied in [Deswal 1998, Yadav 2008]
Subunits in Brassica oleracea: dimer (2 * 27000-29000) [Yadav 2008]
Molecular weight in Brassica oleracea: 58000 Da [Yadav 2008]

Protein in Anser sp. / Canis lupus familiaris / Cavia porcellus / Gallus gallus / Macaca mulatta / Meleagris gallopavo: studied in [Shih 1997]
KM in Anser sp. / Canis lupus familiaris / Cavia porcellus / Gallus gallus / Macaca mulatta / Meleagris gallopavo: reaction will be diffusion-limited under subsaturating conditions [Shih 1997]
Source tissue in Anser sp. / Canis lupus familiaris / Cavia porcellus / Gallus gallus / Macaca mulatta / Meleagris gallopavo: erythrocyte [Shih 1997]

Protein in Schizosaccharomyces pombe PR 109: PR 109 [Takatsume 2004]
Substrates and products in Schizosaccharomyces pombe PR 109: glutathione + methylglyoxal -> (R)-S-lactoylglutathione [Takatsume 2004]; glutathione + phenylglyoxal -> S-mandeloylglutathione [Takatsume 2004]

Protein in Streptococcus pyogenes: studied in [Zhang 2016]
Function in Streptococcus pyogenes: physiological function (a mutant deficient in glyoxylase I is more sensitive to methylglyoxal and also more susceptible to human neutrophil killing. Inhibition of neutrophil myeloperoxidase rescues the gloA-deficient mutant. The mutant strain is slower at disseminating into the blood in the murine model) [Zhang 2016]
Names used in Streptococcus pyogenes: GloA [Zhang 2016]

Protein in Parastagonospora nodorum SN15: Glo1 (Q696X2) [Solomon 2004]
Substrates and products in Parastagonospora nodorum SN15: (R)-S-lactoylglutathione -> glutathione + methylglyoxal [Solomon 2004]

Protein in Streptococcus mutans UA159: studied in [Korithoski 2007]
Substrates and products in Streptococcus mutans UA159: glutathione + methylglyoxal -> S-D-lactoylglutathione [Korithoski 2007]

Protein in no activity in Trypanosoma brucei: overexpression of glyoxalase I from Trypanosomas cruzi exhibits enzyme activity in Trypanosomas brucei. The wild-type Trypansoma brucei lacks the GLO1 activity. No apparent GLO1 gene can be identified in the genome [Greig 2009]; studied in [Deponte 2014]

Protein in Saccharomyces cerevisiae YPH250: studied in [Takatsume 2010]
Natural substrates and products in Saccharomyces cerevisiae YPH250: methylglyoxal + glutathione -> (R)-S-lactoylglutathione [Takatsume 2010]

Protein in Salmonella enterica subsp. enterica serovar Typhimurium ATCC 700720: STM3117 (Q8ZM36) [Chakraborty 2015]
Substrates and products in Salmonella enterica subsp. enterica serovar Typhimurium ATCC 700720: glutathione + methylglyoxal -> (R)-S-lactoylglutathione [Chakraborty 2015]

Protein in Arabidopsis sp. / Brassica nigra / Brassica rapa subsp. oleifera / Cajanus cajan / Candida albicans / Hordeum vulgare / Sorghum bicolor / Zea mays: studied in [Deswal 1998]

Substrates and products in Leishmania major Friedlin: trypanothione + methylglyoxal -> S,S'-bis((R)-lactoyl)trypanothione (cell lysate, pH 7.0, 25°C; product: the formation is measured by monitoring at 240 nm) [Greig 2009]

Protein in Lactococcus lactis IL1404: yaiA (Q9CJC0) (IL1404) [Magnani 2008]

Protein in no activity in Entamoeba histolytica / no activity in Giardia lamblia: studied in [Deponte 2014]

Protein in Streptococcus pyogenes M1T1: studied in [Zhang 2016]

References:
[vander Jagt 1989] vander Jagt, D.L. The glyoxalase system (1989), Coenzymes and cofactors, Glutathione, Chem. Biochem. Med. Aspects Pt. A (Dolphin D, Poulson R, Avromonic O, eds. ) John Wiley & Sons, New York, 3, 597-641.
[Murata 1986] Murata, K.; Saikusa, T.; Watanabe, K.; Inoue, Y.; Fukuda, Y.; Shimosaka, M.; Kimura, A. Complete purification of yeast glyoxalase I and its activation by ferrous ions and polyamines (1986), Agric. Biol. Chem., 50, 2381-2383.
[Deswal 1998] Deswal, R.; Sopory, S.K. Biochemical and immunochemical characterization of Brassica juncea glyoxalase I (1998), Phytochemistry, 49, 2245-2253.
[Hwang 1996] Hwang, S.J.; Chai, Y.G. Purification and characterization of glyoxalase I from Chlamydomonas reinhardtii (1996), J. Biochem. Mol. Biol., 29, 294-299.
[Espartero 1995] Espartero, J.; Sanchez-Aguayo, S.; Pardo, J.M. Molecular characterization of glyoxalase-I from a higher plant; upregulation by stress (1995), Plant Mol. Biol., 29, 1223-1233.
[Clugston 1998] Clugston, S.L.; Barnard, J.F.J.; Kinach, R.; Miedema, D.; Ruman, R.; Daub, E.; Honek, J.F. Overproduction and characterization of a dimeric non-zinc glyoxalase I from Escherichia coli: evidence for optimal activation by nickel ions (1998), Biochemistry, 37, 8754-8763.
[Shih 1997] Shih, M.J.; Edinger, J.W.; Creighton, D.J. Diffusion-dependent kinetic properties of glyoxalase I and estimates of the steady-state concentrations of glyoxalase-pathway intermediates in glycolyzing erythrocytes (1997), Eur. J. Biochem., 244, 852-857.
[Jain 2002] Jain, M.; Choudhary, D.; Kale, R.K.; Bhalla-Sarin, N. Salt- and glyphosate-induced increase in glyoxalase I activity in cell lines of groundnut (Arachis hypogaea) (2002), Physiol. Plant., 114, 499-505.
[Takatsume 2004] Takatsume, Y.; Izawa, S.; Inoue, Y. Identification of thermostable glyoxalase I in the fission yeast Schizosaccharomyces pombe (2004), Arch. Microbiol., 181, 371-377.
[Solomon 2004] Solomon, P.S.; Oliver, R.P. Functional characterisation of glyoxalase I from the fungal wheat pathogen Stagonospora nodorum (2004), Curr. Genet., 46, 115-121.
[Korithoski 2007] Korithoski, B.; Levesque, C.M.; Cvitkovitch, D.G. Involvement of the detoxifying enzyme lactoylglutathione lyase in Streptococcus mutans aciduricity (2007), J. Bacteriol., 189, 7586-7592.
[Morcos 2008] Morcos, M.; Du, X.; Pfisterer, F.; Hutter, H.; Sayed, A.A.; Thornalley, P.; Ahmed, N.; Baynes, J.; Thorpe, S.; Kukudov, G.; Schlotterer, A.; Bozorgmehr, F.; El Baki, R.A.; Stern, D.; Moehrlen, F.; Ibrahim, Y.; Oikonomou, D.; Hamann, A.; Becker, C.; Zeier, M.; Schwenger, V.; Miftari, N.; Humpert, P.; H, H.a. Glyoxalase-1 prevents mitochondrial protein modification and enhances lifespan in Caenorhabditis elegans (2008), Aging Cell, 7, 260-269.
[Elia 2008] Elia, A.C.; Fanetti, A.; Doerr, A.J.; Taticchi, M.I. Effects of concentrated drinking water injection on glutathione and glutathione-dependent enzymes in liver of Cyprinus carpio L (2008), Chemosphere, 72, 791-796.
[Doerr 2008] Doerr, A.J.; Pacini, N.; Abete, M.C.; Prearo, M.; Elia, A.C. Effects of a selenium-enriched diet on antioxidant response in adult crayfish (Procambarus clarkii) (2008), Chemosphere, 73, 1090-1095.
[Sukdeo 2008] Sukdeo, N.; Honek, J.F. Microbial glyoxalase enzymes: metalloenzymes controlling cellular levels of methylglyoxal (2008), Drug Metabol. Drug Interact., 23, 29-50.
[Yadav 2008] Yadav, S.K.; Singla-Pareek, S.L.; Sopory, S.K. An overview on the role of methylglyoxal and glyoxalases in plants (2008), Drug Metabol. Drug Interact., 23, 51-68.
[Greig 2009] Greig, N.; Wyllie, S.; Patterson, S.; Fairlamb, A.H. A comparative study of methylglyoxal metabolism in trypanosomatids (2009), FEBS J., 276, 376-386.
[Magnani 2008] Magnani, D.; Barre, O.; Gerber, S.D.; Solioz, M. Characterization of the CopR regulon of Lactococcus lactis IL1403 (2008), J. Bacteriol., 190, 536-545.
[Takatsume 2010] Takatsume, Y.; Ohdate, T.; Maeta, K.; Nomura, W.; Izawa, S.; Inoue, Y. Calcineurin/Crz1 destabilizes Msn2 and Msn4 in the nucleus in response to Ca2+ in Saccharomyces cerevisiae (2010), Biochem. J., 427, 275-287.
[Sobhanian 2010] Sobhanian, H.; Motamed, N.; Jazii, F.R.; Nakamura, T.; Komatsu, S. Salt stress induced differential proteome and metabolome response in the shoots of Aeluropus lagopoides (Poaceae), a halophyte C4 plant (2010), J. Proteome Res., 9, 2882-2897.
[Park 2011] Park, E.H.; Lee, D.H.; Seo, J.H.; Kim, M.D. Cloning and characterization of a glyoxalase I gene from the osmotolerant yeast Candida magnoliae (2011), J. Microbiol. Biotechnol., 21, 277-283.
[Deponte 2014] Deponte, M. Glyoxalase diversity in parasitic protists (2014), Biochem. Soc. Trans., 42, 473-478.
[Honek 2014] Honek, J.F. Bacterial glyoxalase I enzymes: structural and biochemical investigations (2014), Biochem. Soc. Trans., 42, 479-484.
[Arai 2014] Arai, M.; Nihonmatsu-Kikuchi, N.; Itokawa, M.; Rabbani, N.; Thornalley, P.J. Measurement of glyoxalase activities (2014), Biochem. Soc. Trans., 42, 491-494.
[Zhang 2016] Zhang, M.M.; Ong, C.L.; Walker, M.J.; McEwan, A.G. Defence against methylglyoxal in Group A Streptococcus a role for Glyoxylase I in bacterial virulence and survival in neutrophils? (2016), Pathog. Dis., 74, ftv122 .
[Chakraborty 2015] Chakraborty, S.; Gogoi, M.; Chakravortty, D. Lactoylglutathione lyase, a critical enzyme in methylglyoxal detoxification, contributes to survival of Salmonella in the nutrient rich environment (2015), Virulence, 6, 50-65 .